Sphingolipid metabolism (pathway)

ModelSEED model template for mycobacteria. Each reaction is followed by the functional roles that bring it into a model.

L-Serine + H+ + Palmitoyl-CoA <=> CoA + CO2 + 3-Dehydrosphinganine (rxn00948; conditional)
NADP + Sphinganine <=> NADPH + H+ + 3-Dehydrosphinganine (rxn02134; conditional)
  requires: 3-dehydrosphinganine reductase (EC 1.1.1.102)
ATP + Ceramide <=> ADP + H+ + Ceramide phosphate (rxn01087; conditional)
  requires: ceramide kinase (EC 2.7.1.138)
H2O + Ceramide phosphate <=> Phosphate + Ceramide (rxn04378; conditional)
UDP-glucose + Ceramide <=> UDP + H+ + Glucocerebroside (rxn01088; conditional)
  requires: ceramide glucosyltransferase (EC 2.4.1.80)
H2O + Glucocerebroside <=> D-Glucose + Ceramide (rxn01089; conditional)
UDP-galactose + Ceramide <=> UDP + H+ + Cerebroside (rxn01090; conditional)
H2O + Cerebroside <=> Galactose + Ceramide (rxn01091; conditional)
  requires: galactosylceramidase (EC 3.2.1.46)
Ceramide + CDPethanolamine <=> CMP + H+ + Ceramide phosphoethanolamine (rxn01092; conditional)
Ceramide + CDPcholine <=> CMP + H+ + Sphingomyelin (rxn01381; conditional)
H2O + Sphingomyelin <=> H+ + Ceramide + Phosphocholine (rxn01844; conditional)
Ceramide + CMPciliatine <=> CMP + H+ + Ceramide ciliatine (rxn03369; conditional)
CDPcholine + Sphingoid <=> CMP + H+ + Sphingosyl-phosphocholine (rxn01414; conditional)
Sphingosyl-phosphocholine + Acyl-CoA <=> CoA + H+ + Sphingomyelin (rxn06178; conditional)
H2O + Sphingomyelin <=> H+ + Choline + Ceramide phosphate (rxn01845; conditional)
Sphinganine 1-phosphate <=> Phosphoethanolamine + Hexadecanal (rxn01783; conditional)
ATP + Sphinganine <=> ADP + H+ + Sphinganine 1-phosphate (rxn02133; conditional)
H2O + Sphinganine 1-phosphate <=> Phosphate + Sphinganine (rxn04376; conditional)
Sphinganine + Acyl-CoA <=> CoA + H+ + Dihydroceramide (rxn07108; conditional)
H2O + H+ + Dihydroceramide <=> Carboxylic acid + Sphinganine (rxn04375; conditional)
UDP-galactose + Glucocerebroside <=> UDP + H+ + LacCer (rxn02408; conditional)
H2O + LacCer <=> beta D-Galactose + Glucocerebroside (rxn02409; conditional)
  requires: beta-galactosidase (EC 3.2.1.23)
H2O + Glucocerebroside => Ceramide + beta-D-Glucose (rxn15217; gapfilling)
Ceramide + Lecithin <=> Sphingomyelin + 1,2-Diacyl-sn-glycerol (rxn14381; conditional)
H2O + Cerebroside <=> Ceramide + beta D-Galactose (rxn02582; gapfilling)
H2O + H+ + Ceramide => Sphingoid + Fatty acid (rxn15216; gapfilling)
Sphingoid + Acyl-CoA <=> CoA + H+ + Ceramide (rxn06012; conditional)
UDP-galactose + Cerebroside <=> UDP + H+ + Digalactosylceramide (rxn02820; conditional)
3-phosphoadenylylsulfate + Digalactosylceramide <=> Adenosine 3-5-bisphosphate + H+ + Digalactosylceramidesulfate (rxn06854; conditional)
Neu5Ac + Cerebroside <=> H2O + GM4 (rxn02821; conditional)
NADPH + O2 + H+ + Dihydroceramide <=> H2O + NADP + Ceramide II (rxn04382; conditional)
3-phosphoadenylylsulfate + Cerebroside <=> Adenosine 3-5-bisphosphate + H+ + Sulfatide (rxn06558; conditional)
H2O + Sulfatide <=> Sulfate + H+ + Cerebroside (rxn06798; conditional)
H2O + Cerebroside => Ceramide + alpha-D-Galactose (rxn15414; gapfilling)
H2O + LacCer <=> Galactose + Glucocerebroside (rxn11567; conditional)
  requires: beta-galactosidase (EC 3.2.1.23)
H2O + Glucocerebroside => Ceramide + alpha-D-Glucose (rxn15218; gapfilling)
H2O + Digalactosylceramide <=> Galactose + Cerebroside (rxn11587; conditional)
H2O + GM4 => Cerebroside + N-Acetyl-alpha-neuraminate (rxn15442; gapfilling)
H2O + LacCer => alpha-D-Galactose + Glucocerebroside (rxn15402; gapfilling)
H2O + GM4 => Cerebroside + N-Acetyl-beta-neuraminate (rxn15443; gapfilling)
H2O + Digalactosylceramide => beta D-Galactose + Cerebroside (rxn15444; gapfilling)
H2O + Digalactosylceramide => alpha-D-Galactose + Cerebroside (rxn15445; gapfilling)